Rbp3, retinol binding protein 3, interstitial (Rattus norvegicus)

Lipid-related gene in the LIPID MAPS Proteome Database (LMP012431). Gene ID 24711. UniProt G3V8Q4.

Synonyms: Irbp;
Alternate names: retinol-binding protein 3; interphotoreceptor retinoid binding protein; interphotoreceptor retinol- binding protein;
Map Location: 16p16
Summary: may play a role in vision [RGD, Feb 2006]
Reactome pathways: Disease; Diseases associated with visual transduction; Signal Transduction; The canonical retinoid cycle in rods (twilight vision); The retinoid cycle in cones (daylight vision); Visual phototransduction
GO function: retinol binding (IDA); serine-type peptidase activity (IEA)
GO process: eye photoreceptor cell development (NAS); retinoid metabolic process (IC)
GO component: extracellular space (IEA); interphotoreceptor matrix (IDA)
Domains: ClpP/crotonase-like domain; Tail specific protease